Genetic alterations during the development of colorectal cancer
Tumor Angiogenesis: Initiation and Targeting - Therapeutic Targeting of an FGF-Binding Protein, an Angiogenic Switch Molecule, and Indicator of Early Stages of Gastrointestinal Adenocarcinomas -. Elena Tassi, et al. Cancer Res Treat. 2006 Dec;38(4):189-197. PMC2741650, F1

Genetic alterations during the development of colorectal cancer. Significant genetic alterations at different junctures during the transformation of colon epithelia to invasive adenocarcinoma are depicted. Induction of FGF-BP expression is an early event that is driven by mutations and activation of the WNT/beta-catenin pathway (Adapted and modified from Tassi E. and Wellstein A., Sem. Onc., in press).
